Pathway figure: Use of MIMO models to infer regulatory interactions in breast cancer cells
Paper: Models from experiments: combinatorial drug perturbations of cancer cells. Sven Nelander, et al. Mol Syst Biol. 2008;4:216-216. PMC2564730, F3
Candidate Homo sapiens genes, from OCR of the figure and alias matching: EGF, EGFR, MTOR, IGF1R

Caption: Use of MIMO models to infer regulatory interactions in breast cancer cells. The interaction matrix wij from a set of good models can be used to infer regulatory interactions (squares=inputs; circles=internal system variables and other observables). Positive wij means activation and negative wij means inhibition of the target. Interestingly, some of the interactions are well known in MCF7 cells (green arcs) and others constitute predictions (orange arcs). See for functional comments on interactions. No underlying pathway model was used—the network is a straightforward interpretation of the optimized model parameters wij. The EGFR → MEK → ERK and PI3K → AKT, canonical pathways are identified. Also, note the detection of self-inhibitory interactions in MEK/ERK signaling, identification of eIF4E and AKT as direct regulators of apoptosis and G1 arrest.
